Organism: Nitrobacter winogradskyi Nb-255
Source: RegPrecise 3
Regulator type: Transcription factor
Regulation mode: repressor
Size: 3 genes in 2 operons
Method: comparative genomics reconstruction; positions are relative to the first gene's start codon

Regulated operons:
- nrdJ. Site: CCACCATATTTAGTGT at -532 (score 5.5). Genes: nrdJ (Nwi_1571): Ribonucleotide reductase of class II (coenzyme B12-dependent) (EC 1.17.4.1).
- nrdA-nrdB. Site: CTACTAAATATAGTGG at -337 (score 4.8). Genes: nrdA (Nwi_2888): Ribonucleotide reductase of class Ia (aerobic), alpha subunit (EC 1.17.4.1); nrdB (Nwi_2887): Ribonucleotide reductase of class Ia (aerobic), beta subunit (EC 1.17.4.1).

Regulon: NrdR regulon
Biological process: Deoxyribonucleotide biosynthesis
Effector: Deoxyribonucleotides
Regulator family: NrdR
Regulator locus tag: Nwi_1726
Regulog: NrdR - Rhizobiales
